Gene list: KEGG_VALINE_LEUCINE_AND_ISOLEUCINE_DEGRADATION
Species: Arabidopsis thaliana
Database: PlantGSEA
Description: Valine, leucine and isoleucine degradation

NA
Authors: Liming Lai and Xijin Ge
Collection: KEGG

Genes (35):
- AT5G34780 (thiamine diphosphate-binding fold (THDP-binding) superfamily protein)
- HMGS (hydroxymethylglutaryl-CoA synthase / HMG-CoA synthase / 3-hydroxy-3-methylglutaryl coenzyme A synthase)
- AT1G21400 (thiamine diphosphate-binding fold (THDP-binding) superfamily protein)
- BCAT-2 (branched-chain amino acid transaminase 2)
- BCDH BETA1 (branched-chain alpha-keto acid decarboxylase E1 beta subunit)
- ECHIA (enoyl-CoA hydratase/isomerase A)
- AT4G29120 (6-phosphogluconate dehydrogenase family protein)
- KAT5 (peroxisomal 3-keto-acyl-CoA thiolase 2)
- AT2G26800 (Aldolase superfamily protein)
- IVD (isovaleryl-CoA-dehydrogenase)
- ALDH2B7 (aldehyde dehydrogenase 2B7)
- ADCL (D-aminoacid aminotransferase-like PLP-dependent enzymes superfamily protein)
- mtLPD2 (lipoamide dehydrogenase 2)
- LPD1 (lipoamide dehydrogenase 1)
- ALDH2B4 (aldehyde dehydrogenase 2B4)
- IBR3 (acyl-CoA dehydrogenase-like protein)
- mtLPD1 (mitochondrial lipoamide dehydrogenase 1)
- AT4G16800 (ATP-dependent caseinolytic (Clp) protease/crotonase family protein)
- ALDH3I1 (aldehyde dehydrogenase 3I1)
- PKT4 (peroxisomal 3-ketoacyl-CoA thiolase 4)
- BCAT4 (branched-chain aminotransferase4)
- DIN4 (Transketolase family protein)
- ALDH7B4 (aldehyde dehydrogenase 7B4)
- BCAT7 (D-aminoacid aminotransferase-like PLP-dependent enzymes superfamily protein)
- ATBCAT-5 (branched-chain amino acid aminotransferase 5 / branched-chain amino acid transaminase 5 (BCAT5))
- AT5G09300 (thiamine diphosphate-binding fold (THDP-binding) superfamily protein)
- AT4G16155 (dihydrolipoamide dehydrogenase)
- PKT3 (peroxisomal 3-ketoacyl-CoA thiolase 3)
- AT4G20930 (6-phosphogluconate dehydrogenase family protein)
- BCE2 (2-oxoacid dehydrogenases acyltransferase family protein)
- ALDH6B2 (aldehyde dehydrogenase 6B2)
- AT1G50110 (D-aminoacid aminotransferase-like PLP-dependent enzymes superfamily protein)
- ACAT2 (acetoacetyl-CoA thiolase 2)
- BCAT3 (branched-chain aminotransferase 3)
- MCCB (3-methylcrotonyl-CoA carboxylase)
